Cefpiramide (USP/INN)
KEGG drug D03428
Also called: CPM

## Properties
- Formula: C25H24N8O7S2
- Exact mass: 612.1209
- Mol weight: 612.64

## Efficacy
- Antibacterial, Cell wall biosynthesis inhibitor

## Targets
- penicillin binding protein

## Pathways of the targets
- Peptidoglycan biosynthesis (ko00550)

## Interactions
- Drug interaction

## Class
- Antibacterial
- DG01710  beta-Lactam antibiotic
- DG01714  Cephalosporin skeleton group
- DG01488  Cephem
- DG01776  Third-generation cephalosporin

## Classification
- Anatomical Therapeutic Chemical (ATC) classification > J ANTIINFECTIVES FOR SYSTEMIC USE > J01 ANTIBACTERIALS FOR SYSTEMIC USE > J01D OTHER BETA-LACTAM ANTIBACTERIALS > J01DD Third-generation cephalosporins > J01DD11 Cefpiramide
- Drug groups > Antibacterial > DG01710  beta-Lactam antibiotic > DG01714  Cephalosporin skeleton group > DG01488  Cephem > DG00580  Cefpiramide
- Drug groups > Antibacterial > DG01776  Third-generation cephalosporin > DG00580  Cefpiramide
- Antimicrobials > Antibacterials > Cell wall biosynthesis inhibitor, beta-lactam > Third-generation cephalosporin

## Comment
- ATC code: J01DD11
- Chemical structure group: DG00580

## Cross-references
- CAS: 70797-11-4
- PubChem: 17397568
- ChEBI: 59213
- LigandBox: D03428
- NIKKAJI: J32.869C
